Drug: Surzebiclimab (USAN/INN)
KEGG drug D12429

Properties
  Formula: C6428H9986N1716O2009S42
  Exact mass: 144706.0262
  Mol weight: 144795.17
  Type: Peptide Monoclonal antibody
  Sequence: (Heavy chain) EVQLVESGGG LVQPGGSLRL SCAASGFTFS RYAMSWVRQA PGKGLEWVAA ISSGGSLYYP DSVKGRFTIS RDNAKNTLYL QMNSLRAEDT AVYYCARGRE ADGGYFDYWG QGTLVTVSSA STKGPSVFPL APSSKSTSGG TAALGCLVKD YFPEPVTVSW NSGALTSGVH TFPAVLQSSG LYSLSSVVTV PSSSLGTQTY ICNVNHKPSN TKVDKKVEPK SCDKTHTCPP CPAPPAAGPS VFLFPPKPKD TLMISRTPEV TCVVVDVSHE DPEVKFNWYV DGVEVHNAKT KPREEQYNST YRVVSVLTVL HQDWLNGKEY KCKVSNKALA APIEKTISKA KGQPREPQVY TLPPSRDELT KNQVSLTCLV KGFYPSDIAV EWESNGQPEN NYKTTPPVLD SDGSFFLYSK LTVDKSRWQQ GNVFSCSVMH EALHNHYTQK SLSLSPGK (Light chain) EIVLTQSPAT LSVSPGERAT LSCRASESVE YYGTSLMQWY QQKPGQAPRL LIYAASNVES GIPARFSGSG SGTEFTLTIS SLQSEDFAVY YCQQSLKVPL TFGGGTKVEI KRTVAAPSVF IFPPSDEQLK SGTASVVCLL NNFYPREAKV QWKVDNALQS GNSQESVTEQ DSKDSTYSLS STLTLSKADY EKHKVYACEV THQGLSSPVT KSFNRGEC (Disulfide bridge: H22-H95, H146-H202, H222-L218, H231-H'231, H262-H322, H368-H426, H'22-H'95, H'146-H'202, H'222-L'218, H'262-H'322, H'368-H'426, L23-L92, L138-L198, L'23-L'92, L'138-L'198)

Efficacy
  Antineoplastic

Targets
  HAVCR2 (CD366)

Classification
  Target-based classification of drugs > Cell surface molecules and ligands > Other cell surface molecules > CD molecules > HAVCR2 (CD366)

Cross-references
  CAS: 2342597-90-2
  PubChem: 497620842
